triphenyl phosphate
Danio rerio, Comparative Toxicogenomics Database, MeSH C005445

Triphenyl phosphate results in increased expression of mRNA:
- aars1, actn3b, adh8b, aldoab, alyref, ank3a, ap2b1, ap3b2, ap3d1, apoa1b, apoa2, arhgdia, arpc3, ascl1a, atp2a1, atp2b3b, atp2b4, atp5f1d, atp5mc3a, atp5mc3b, atp5pb, atp5pd, atp5pf, atp6v0ca, atp6v1aa, atrx, bloc1s6, bzw1a, calb2a, calr3a, capzb, cavin1b, ccl25b, cenpi, chchd6b, chd6, ckbb, clic4, clta, cmip, col5a3b, commd3, copz1, mt-co1, cox5ab, cox6b2, cox6c, cox8a, cpda, cracd, cryba2b, crygm2d10, crygm2d17, cs, csnk2a1, cst14b.1, ctr9, ctslb, cyt1, cyt1l, dbn1, dcun1d4, ddx39aa, ddx54, dnajc2, dnajc8, eef2b, eif1axb, eif2b2, eif2b4, eif2s3, eif3f, eif3jb, eif3k, eif4a1a, eif4ebp2, eif4h, emc3, fkbp1aa, fkbp3, flncb, fth1a, fthl27, g3bp2a, gapdhs, gcn1, get4, glulb, gnb1b, gng5, gpr19, gpx4b, grinab, gstp1.2, gusb, h2az2b, H3F3A, hbae1.3, hbae3, hbbe1.2, hes6, hhatla, hist2h2l, hk1, hmgn2, hnrnpa1b, hnrnpua, LOC553296, hsp90aa1.2, hspa5, icn, id2a, id3, idh2, ik, ilf2, islr2, kdm2aa, kdm6ba, kdm6bb, kpna2, krt4, krt91, lhfpl2a, limch1a, lrrc59, madd, map1aa, map4k4, map7d1b, map7d3, mat2aa, mau2, mdh1aa, mef2aa, meis1a, mfap1, mfsd2ab, mibp2, mpc1, mrpl44, mta2, mtus2a, myh9b, myl13, myom1b, myripb, naca, mt-nd4, coxfa4a (PMID 31368501)
- ndufb2, ndufs1, nedd8, nefma, nefmb, nexn, nhp2, nr2f2, nrarpa, nsrp1, nucks1b, nup107, oaz1b, ostf1, pabpn1, paip2b, pdpk1b, pgrmc1, phf21b, phox2a, phtf2, pinx1, pip5k1cb, pkma, ppiab, ppp2cb, ppp2r1ba, ppp4r3b, prkar1aa, prkar2aa, prmt1, prpf4bb, prps1a, prrx1b, psap, psmb5, psmb7, puraa, pwp1, rab11a, rabl6a, rad23b, rbm4.3, rcor1, reep3b, rnf40, rpia, rpl11, rpl13, rpl13a, rpl14, rpl22, rpl27, rpl28, rpl3, rpl35, rpl39, rpl4, rpl5b, rpl7, rpl7a, rpl8, rplp0, rps12, rps15, rps15a, rps16, rps21, rps23, rps25, rps26l, rps3, rps4x, rps8a, rusc2, sdhc, sem1, setbp1, skp1, slc38a10, slc7a6os, smc1al, smc3, smyd1a, snap25a, sncb, snd1, sox5, sox9b, srlb, srsf3b, srsf6a, srsf7a, ssr2, stau2, stm, stx18, sumo3a, syf2, syne1a, syngr3a, tax1bp1b, tbx15, thsd7aa, tktb, tlk2, tma7, tmem263, tmem38a, tmsb1, tmub2, tns1b, top1a, tp53inp1, tpma, tpt1, tspan36, tuba1a, tuba1b, tuba8l2, tuba8l4, tubb2b, ubb, ube3c, vdrb, xbp1, yes1, ythdc1, ywhah, zc4h2, zic5, chlsn, znf865, zranb2, zrsr2 (PMID 31368501)
- cyp1a, cyp1b1, egfra, hsd11b1la, hsp90aa1.1, il6, lpla, ncor2, pparaa, pparg, ppargc1a, rela, tgfb1a, thraa (PMID 23306105)
- ar, cyp11a1.1, cyp19a1b, esr1, esr2b, fshb, fshr, gnrh2, gnrhr3, lhb, lhcgr (PMID 23603146)
- hsd17b1, hsd3b2, nr3c2, pomca, trh, trhrb (PMID 26865342)
- dio1, slc5a5, tg, ttr, ugt1ab (PMID 25646720)
- desma, fabp1b.1, mknk2b, tcap (PMID 29529285)
- angptl4, cyp1a, ins (PMID 26898711)
- cyp17a1, cyp19a1a, vtg1 (PMID 22446829)
- tp53 (PMID 25333763)

Triphenyl phosphate results in decreased expression of mRNA:
- acin1b, adgrl3.1, ahsa1b, alox12, arglu1b, arpc5b, arpc5la, asph, atxn2l, bmal2, bms1, boc, brd4, capns1a, carm1, cbx1a, cct3, cct4, cct5, cdc42l, cdh6, cdk8, cdv3, celf2, cfdp1, cfl1, cgnl1, chaf1a, chd7, ckmb, cnbpa, cnpy3, cryba1b, crybb1l1, crygm2d6, crygmxl2, csnk1da, ctnnd2b, cul3a, cwf19l2, dbt, dcps, ddx23, dkc1, dlx1a, egfl6, eif3a, eif4a1b, esf1, fam168a, fam193b, frmd4ba, fstl1b, gapdh, gnb1a, gon4lb, gpatch8, gpm6ab, grifin, gtf3c3, h2az2a, hbbe3, hdgfl2, hectd1, hist1h4l, hnrnpm, hspa4b, igf2bp1, incenp, kat6a, kdm4b, kdm6a, kif13a, kif3a, klhl43, kng1, krt5, ldb2b, lig1, lim2.3, lims2, lyar, lye, man2a2, map1ab, marcksl1a, micu1, mlec, mybbp1a, mycn, myh14, mylz3, nasp, nat10, ndufs2, neb, nipblb, nmt2, noc2l, nop58, nos1, npm1a, nrd1a, pabpc1b, pabpc4, pcnt, pggt1b, phc1, pip4k2ca, plp1a, pole3, ppl, ppm1g, ppp1caa, ppp2r5cb, ppp2r5eb, prkab1a, prrc2c, psmd3, ptmaa, ptp4a1, pts, pum2, rangap1b, raraa, rarga, rbmx2, rgrb, rnf111, rps13, rps27a, rrp1, sap18, selenop, selenok, septin15, serinc1, sf3a2, slc25a55a, smc4, ppp4r3a, smg5, snrpf, sox3, srek1ip1, srgap3, srsf9, stac3, stk11, stmn2a (PMID 31368501)
- sub1a, synpo2lb, tada3l, taf3, tagln2, tasorb, thoc2, tmeff1b, tmem165, tob1a, tpra, tsr1, ttyh3b, uacab, ubtf, UTP14C, vangl2, vapb, wdr46, wfikkn1, ybx1, ywhae1, zbtb16a, zc3h18, znf516, znf609b, znfl2a (PMID 31368501)
- abcc8, anpepb.1, aoc1, ash1l, bdh1, ccnb1, ccne1, cd36, cd82b, chek2, chia.4, chs1, cyp11a1.1, cyp17a1, cyp7a1, dnmt1, elovl6, elovl7b, faah2b, fabp1a, fcsk, fen1, fmo5, gadd45ab, gbgt1l4, lpla, ppt1, rrm1, rrm2b, sdhda, st3gal1, tpi1a, tpi1b (PMID 26898711)
- ar, gnrh2, gnrhr3, lhb, lhcgr, star (PMID 23603146)
- opn1lw1, opn1mw1, opn1sw1, opn1sw2 (PMID 31035246)
- bmp4, nkx2-5, tbx5a (PMID 25661707)
- crhb, thrb, tshba (PMID 25646720)
- hpse, nr3c2 (PMID 23306105)
- cyp26a1 (PMID 25725299)
- rho (PMID 29529285)
- vtg1 (PMID 22446829)

Triphenyl phosphate affects the expression of mRNA:
- abcf1, acbd3, acin1a, akap9, ankrd11, ankrd12, anp32b, anxa1c, apaf1, arhgef5, arid4a, asb2b, atp1a1a.2, atp1a1b, atp5f1c, mt-atp6, atp6v0cb, atp6v0e1, baz1a, baz1b, baz2ba, bcam, ccdc9, cd81a, cers2a, cirbpb, ckma, mt-co3, cox5aa, cox6a1, cox7a2a, cpeb4b, crygmx, mt-cyb, ddx39ab, dhx16, dido1, dusp16, eef1a1l1, eif3i, eif5b, epb41l2, fbxl3b, gamt, gtf2f1, h3f3c, h3f3d, hnrnpa0l, hnrnpdl, irf1b, knop1, kpna3, mdc1, mdn1, metap2b, mrpl20, msna, myl1, myt1a, myt1b, nop56, pbxip1a, pbxip1b, pgrmc2, phactr4a, phf14, pnn, prr12b, prr13, psip1b, psmc1b, pvalb2, pycr1b, rab11fip1b, rack1, rbm25b, rpl10a, rpl18a, rps11, rps2, rps20, rps26, ryr1b, safb, scaf1, slc25a3b, slc25a42, smarca4a, snrpb, srrt, ssr1, ssr3, ssrp1a, strn3, supt6h, tnks1bp1, trdn, ubap2a, ubc, vat1, wbp11, wbp2nl, wdr45b, zeb1b, zmat2, znf296, znf318 (PMID 31368501)
- gnrh3, star (PMID 26865342)

Triphenyl phosphate metabolite results in increased expression of mRNA:
- afp4, ahnak, apoa1a, apoc2, apom, arhgdig, arpc5b, atp6v0e1, capns1a, clta, cp, DAP1B, epas1b, gatm, gnpda1, grifin, hbae1.3, hbae3, hbbe2, hbbe3, hif1al, LOC553296, ildr1a, krt18a.1, krt8, ldb3b, ndufb3, ndufs7, p4hb, sardh, serpinb14, setdb1a, sh3bgrl, slc4a1a, spra, tfa, tmem165, tmem263, tns1b, tpt1, txnipb, u2af1, uqcr10, vdac1, vdac2, vdac3 (PMID 30864794)

Triphenyl phosphate metabolite results in decreased expression of mRNA:
- mt-atp6, blmh, cacna1aa, chd9, mt-co1, mt-co3, cpvl, cyt1l, mt-cyb, hapln1a, hm13, hsp90aa1.1, hspa8, map3k13, med1, mid1ip1b, mrpl38, nup188, nutf2, pfdn4, ppiaa, rap1aa, rps11, skp1, snrpd3l, sumo3b, tma7, tmem35a, ubb, uqcc1, usp42, wdfy4, xpot (PMID 30864794)

Triphenyl phosphate results in increased expression of protein:
- bhmt, crybb1, crybb1l1 (PMID 31035246)

Triphenyl phosphate results in decreased expression of protein:
- rho, rs1a (PMID 31035246)

Interactions in context:
- [triphenyl phosphate co-treated with Fenretinide] results in increased expression of ACTC1B mRNA (PMID 31368501)
- [triphenyl phosphate co-treated with Fenretinide] results in increased expression of ALDOCB mRNA (PMID 31368501)
- [triphenyl phosphate co-treated with Fenretinide] results in increased expression of ALYREF mRNA (PMID 31368501)
- [triphenyl phosphate co-treated with Fenretinide] results in decreased expression of AND1 mRNA (PMID 31368501)
- [triphenyl phosphate co-treated with Fenretinide] results in decreased expression of AND2 mRNA (PMID 31368501)
- [triphenyl phosphate co-treated with Fenretinide] results in decreased expression of ANKRD1B mRNA (PMID 31368501)
- [triphenyl phosphate co-treated with Fenretinide] results in decreased expression of APOBB.1 mRNA (PMID 31368501)
- triphenyl phosphate inhibits the reaction [[6-fluorotestosterone co-treated with Norgestrel] binds to and results in increased activity of AR protein] (PMID 33049310)
- [triphenyl phosphate co-treated with Fenretinide] results in increased expression of ATP2A1 mRNA (PMID 31368501)
- [triphenyl phosphate co-treated with Fenretinide] results in increased expression of ATP5F1D mRNA (PMID 31368501)
- [triphenyl phosphate co-treated with Fenretinide] results in increased expression of ATP5MC3B mRNA (PMID 31368501)
- [triphenyl phosphate co-treated with Fenretinide] results in increased expression of ATP5PF mRNA (PMID 31368501)
- triphenyl phosphate results in increased expression of and results in decreased activity of BHMT protein (PMID 31035246)
- [triphenyl phosphate results in increased expression of and results in decreased activity of BHMT protein] which results in decreased abundance of Methionine (PMID 31035246)
- [triphenyl phosphate co-treated with Fenretinide] results in increased expression of CIRBPB mRNA (PMID 31368501)
- [triphenyl phosphate co-treated with Fenretinide] results in increased expression of CKMA mRNA (PMID 31368501)
- [triphenyl phosphate co-treated with Fenretinide] results in increased expression of CLU mRNA (PMID 31368501)
- [triphenyl phosphate co-treated with Fenretinide] results in decreased expression of COL1A1A mRNA (PMID 31368501)
- [triphenyl phosphate co-treated with Fenretinide] results in increased expression of COX1 mRNA (PMID 31368501)
- [triphenyl phosphate co-treated with Fenretinide] results in increased expression of COX6A1 mRNA (PMID 31368501)
- [triphenyl phosphate co-treated with Fenretinide] results in increased expression of CP mRNA (PMID 31368501)
- [triphenyl phosphate co-treated with Fenretinide] results in increased expression of CRYBA2B mRNA (PMID 31368501)
- [triphenyl phosphate co-treated with Fenretinide] results in increased expression of CRYGM2D13 mRNA (PMID 31368501)
- [triphenyl phosphate co-treated with Fenretinide] results in increased expression of CRYGM2D18 mRNA (PMID 31368501)
- [triphenyl phosphate co-treated with Fenretinide] results in increased expression of CRYGM2D2 mRNA (PMID 31368501)
- [triphenyl phosphate co-treated with Fenretinide] results in increased expression of CRYGM2D6 mRNA (PMID 31368501)
- [triphenyl phosphate co-treated with Fenretinide] results in increased expression of CYP26B1 mRNA (PMID 31368501)
- [triphenyl phosphate co-treated with Fenretinide] results in increased expression of CYT1 mRNA (PMID 31368501)
- [triphenyl phosphate co-treated with Fenretinide] results in increased expression of CYT1L mRNA (PMID 31368501)
- [triphenyl phosphate co-treated with Fenretinide] results in decreased expression of DCN mRNA (PMID 31368501)
- [triphenyl phosphate co-treated with Fenretinide] results in increased expression of DDX39AA mRNA (PMID 31368501)
- [triphenyl phosphate co-treated with Fenretinide] results in increased expression of DDX39AB mRNA (PMID 31368501)
- [triphenyl phosphate co-treated with Fenretinide] results in increased expression of DHRS3B mRNA (PMID 31368501)
- [triphenyl phosphate co-treated with Fenretinide] results in decreased expression of EGFL6 mRNA (PMID 31368501)
- [triphenyl phosphate co-treated with Fenretinide] results in increased expression of EIF2S3 mRNA (PMID 31368501)
- [triphenyl phosphate co-treated with Fenretinide] results in increased expression of EIF4A1A mRNA (PMID 31368501)
- [triphenyl phosphate co-treated with Fenretinide] results in increased expression of EIF4EBP2 mRNA (PMID 31368501)
- triphenyl phosphate binds to and results in increased activity of ESR2B protein (PMID 33049310)
- [triphenyl phosphate co-treated with Fenretinide] results in decreased expression of FABP2 mRNA (PMID 31368501)
- [triphenyl phosphate co-treated with Fenretinide] results in increased expression of FGG mRNA (PMID 31368501)
- [triphenyl phosphate co-treated with Fenretinide] results in increased expression of FKBP1AA mRNA (PMID 31368501)
- [triphenyl phosphate co-treated with Fenretinide] results in increased expression of FN1B mRNA (PMID 31368501)
- [triphenyl phosphate co-treated with Fenretinide] results in increased expression of GAPDHS mRNA (PMID 31368501)
- [triphenyl phosphate co-treated with Fenretinide] results in decreased expression of GATM mRNA (PMID 31368501)
- [triphenyl phosphate co-treated with Fenretinide] results in increased expression of GLULB mRNA (PMID 31368501)
- [triphenyl phosphate co-treated with Fenretinide] results in increased expression of GNG5 mRNA (PMID 31368501)
- [triphenyl phosphate co-treated with Fenretinide] results in decreased expression of GPBP1L1 mRNA (PMID 31368501)
- [triphenyl phosphate co-treated with Fenretinide] results in increased expression of GPX1A mRNA (PMID 31368501)
- [triphenyl phosphate co-treated with Fenretinide] results in increased expression of GPX4B mRNA (PMID 31368501)
- [triphenyl phosphate co-treated with Fenretinide] results in increased expression of HBAE1.3 mRNA (PMID 31368501)
- [triphenyl phosphate co-treated with Fenretinide] results in decreased expression of HE1.2 mRNA (PMID 31368501)
- [triphenyl phosphate co-treated with Fenretinide] results in increased expression of HHATLA mRNA (PMID 31368501)
- [triphenyl phosphate co-treated with Fenretinide] results in decreased expression of HIST1H2A11 mRNA (PMID 31368501)
- [triphenyl phosphate co-treated with Fenretinide] results in decreased expression of HIST1H4L mRNA (PMID 31368501)
- [triphenyl phosphate co-treated with Fenretinide] results in increased expression of HNRNPA1B mRNA (PMID 31368501)
- [triphenyl phosphate co-treated with Fenretinide] results in increased expression of HOXB5A mRNA (PMID 31368501)
- [triphenyl phosphate co-treated with Fenretinide] results in increased expression of HOXB6B mRNA (PMID 31368501)
- [triphenyl phosphate co-treated with Fenretinide] results in increased expression of HOXB8A mRNA (PMID 31368501)
- [triphenyl phosphate co-treated with Fenretinide] results in increased expression of ID3 mRNA (PMID 31368501)
- [triphenyl phosphate co-treated with Fenretinide] results in increased expression of ISLR2 mRNA (PMID 31368501)
- [triphenyl phosphate co-treated with Fenretinide] results in decreased expression of KRT5 mRNA (PMID 31368501)
- [triphenyl phosphate co-treated with Fenretinide] results in increased expression of KRT91 mRNA (PMID 31368501)
- [triphenyl phosphate co-treated with Fenretinide] results in increased expression of LRATA mRNA (PMID 31368501)
- [triphenyl phosphate co-treated with Fenretinide] results in increased expression of LYZ mRNA (PMID 31368501)
- [triphenyl phosphate co-treated with Fenretinide] results in increased expression of MAP4K4 mRNA (PMID 31368501)
- [triphenyl phosphate co-treated with Fenretinide] results in increased expression of MAU2 mRNA (PMID 31368501)
- [triphenyl phosphate co-treated with Fenretinide] results in increased expression of MYL1 mRNA (PMID 31368501)
- [triphenyl phosphate co-treated with Fenretinide] results in increased expression of NDUFS6 mRNA (PMID 31368501)
- [triphenyl phosphate co-treated with Fenretinide] results in increased expression of PABPN1 mRNA (PMID 31368501)
- triphenyl phosphate binds to and results in increased activity of PPARG protein (PMID 33049310)
- [triphenyl phosphate co-treated with Fenretinide] results in increased expression of PPP4R3B mRNA (PMID 31368501)
- [triphenyl phosphate co-treated with Fenretinide] results in increased expression of PRMT1 mRNA (PMID 31368501)
- [triphenyl phosphate co-treated with Fenretinide] results in increased expression of PSMB7 mRNA (PMID 31368501)
- [triphenyl phosphate co-treated with Fenretinide] results in decreased expression of PTS mRNA (PMID 31368501)
- [triphenyl phosphate co-treated with Fenretinide] results in increased expression of RACK1 mRNA (PMID 31368501)
- [triphenyl phosphate co-treated with Fenretinide] results in increased expression of RBP2B mRNA (PMID 31368501)
- [triphenyl phosphate co-treated with Fenretinide] results in increased expression of RBP4 mRNA (PMID 31368501)
- [triphenyl phosphate co-treated with Fenretinide] results in decreased expression of RCN3 mRNA (PMID 31368501)
- [triphenyl phosphate co-treated with Fenretinide] results in increased expression of RPL10 mRNA (PMID 31368501)
- [triphenyl phosphate co-treated with Fenretinide] results in increased expression of RPL10A mRNA (PMID 31368501)
- [triphenyl phosphate co-treated with Fenretinide] results in increased expression of RPL11 mRNA (PMID 31368501)
- [triphenyl phosphate co-treated with Fenretinide] results in increased expression of RPL13A mRNA (PMID 31368501)
- [triphenyl phosphate co-treated with Fenretinide] results in increased expression of RPL22 mRNA (PMID 31368501)
- [triphenyl phosphate co-treated with Fenretinide] results in increased expression of RPL26 mRNA (PMID 31368501)
- [triphenyl phosphate co-treated with Fenretinide] results in increased expression of RPL27 mRNA (PMID 31368501)
- [triphenyl phosphate co-treated with Fenretinide] results in increased expression of RPL28 mRNA (PMID 31368501)
- [triphenyl phosphate co-treated with Fenretinide] results in increased expression of RPL31 mRNA (PMID 31368501)
- [triphenyl phosphate co-treated with Fenretinide] results in increased expression of RPL34 mRNA (PMID 31368501)
- [triphenyl phosphate co-treated with Fenretinide] results in increased expression of RPL35 mRNA (PMID 31368501)
- [triphenyl phosphate co-treated with Fenretinide] results in increased expression of RPL39 mRNA (PMID 31368501)
- [triphenyl phosphate co-treated with Fenretinide] results in increased expression of RPL4 mRNA (PMID 31368501)
- [triphenyl phosphate co-treated with Fenretinide] results in increased expression of RPL5B mRNA (PMID 31368501)
- [triphenyl phosphate co-treated with Fenretinide] results in increased expression of RPL7A mRNA (PMID 31368501)
- [triphenyl phosphate co-treated with Fenretinide] results in increased expression of RPL8 mRNA (PMID 31368501)
- [triphenyl phosphate co-treated with Fenretinide] results in increased expression of RPLP0 mRNA (PMID 31368501)
- [triphenyl phosphate co-treated with Fenretinide] results in increased expression of RPS11 mRNA (PMID 31368501)
- [triphenyl phosphate co-treated with Fenretinide] results in increased expression of RPS12 mRNA (PMID 31368501)
- [triphenyl phosphate co-treated with Fenretinide] results in increased expression of RPS15 mRNA (PMID 31368501)
- [triphenyl phosphate co-treated with Fenretinide] results in increased expression of RPS16 mRNA (PMID 31368501)
- [triphenyl phosphate co-treated with Fenretinide] results in increased expression of RPS19 mRNA (PMID 31368501)
- [triphenyl phosphate co-treated with Fenretinide] results in increased expression of RPS2 mRNA (PMID 31368501)
- [triphenyl phosphate co-treated with Fenretinide] results in increased expression of RPS20 mRNA (PMID 31368501)
- [triphenyl phosphate co-treated with Fenretinide] results in increased expression of RPS21 mRNA (PMID 31368501)
- [triphenyl phosphate co-treated with Fenretinide] results in increased expression of RPS23 mRNA (PMID 31368501)
- [triphenyl phosphate co-treated with Fenretinide] results in increased expression of RPS26 mRNA (PMID 31368501)
- [triphenyl phosphate co-treated with Fenretinide] results in increased expression of RPS26L mRNA (PMID 31368501)
- [triphenyl phosphate co-treated with Fenretinide] results in increased expression of RPS3A mRNA (PMID 31368501)
- [triphenyl phosphate co-treated with Fenretinide] results in increased expression of RPS4X mRNA (PMID 31368501)
- [triphenyl phosphate co-treated with Fenretinide] results in increased expression of RPS8A mRNA (PMID 31368501)
- [triphenyl phosphate co-treated with Fenretinide] results in increased expression of SLC1A3A mRNA (PMID 31368501)
- [triphenyl phosphate co-treated with Fenretinide] results in increased expression of SNCB mRNA (PMID 31368501)
- [triphenyl phosphate co-treated with Fenretinide] results in increased expression of SNORA6 mRNA (PMID 31368501)
- [triphenyl phosphate co-treated with Fenretinide] results in increased expression of SRSF3B mRNA (PMID 31368501)
- [triphenyl phosphate co-treated with Fenretinide] results in increased expression of SRSF6A mRNA (PMID 31368501)
- [triphenyl phosphate co-treated with Fenretinide] results in increased expression of ST5 mRNA (PMID 31368501)
- triphenyl phosphate binds to and results in increased activity of THRAA protein (PMID 33049310)
- triphenyl phosphate binds to and results in increased expression of TP53 protein (PMID 25333763)
- [triphenyl phosphate co-treated with Fenretinide] results in increased expression of TPMA mRNA (PMID 31368501)
- [triphenyl phosphate co-treated with Fenretinide] results in increased expression of TUBA1A mRNA (PMID 31368501)
- [triphenyl phosphate co-treated with Fenretinide] results in increased expression of TUBA1B mRNA (PMID 31368501)
- [triphenyl phosphate co-treated with Fenretinide] results in increased expression of TUBA8L2 mRNA (PMID 31368501)
- [triphenyl phosphate co-treated with Fenretinide] results in increased expression of TUBA8L4 mRNA (PMID 31368501)
- [triphenyl phosphate co-treated with Fenretinide] results in increased expression of UBC mRNA (PMID 31368501)
- [triphenyl phosphate co-treated with Fenretinide] results in decreased expression of UCMAB mRNA (PMID 31368501)
- [triphenyl phosphate co-treated with Fenretinide] results in decreased expression of VCANB mRNA (PMID 31368501)
- [triphenyl phosphate co-treated with Fenretinide] results in increased expression of VIM mRNA (PMID 31368501)
- [triphenyl phosphate co-treated with Fenretinide] results in increased expression of VIRMA mRNA (PMID 31368501)
- [triphenyl phosphate co-treated with Fenretinide] results in increased expression of XBP1 mRNA (PMID 31368501)

Effects on cell and tissue processes:
- triphenyl phosphate results in decreased androgen secretion, in Embryo, Nonmammalian, Plasma (PMID 26865342)
- triphenyl phosphate results in increased apoptotic DNA fragmentation, in Liver (PMID 26898711)
- triphenyl phosphate results in increased cholesterol biosynthetic process, in Plasma (PMID 26898711)
- 4-(2-(5,6-dihydro-5,5-dimethyl-8-(2-phenylethynyl)naphthalen-2-yl)ethen-1-yl)benzoic acid promotes the reaction [triphenyl phosphate affects embryo development], in Embryo, Nonmammalian, Pericardium (PMID 25725299)
- triphenyl phosphate affects embryo development, in Embryo, Nonmammalian, Pericardium (PMID 25646720, 25725299)
- triphenyl phosphate inhibits the reaction [tris(1,3-dichloro-2-propyl)phosphate results in decreased epiboly involved in gastrulation with mouth forming second], in Blastula (PMID 31385694)
- triphenyl phosphate results in increased estradiol secretion, in Embryo, Nonmammalian, Plasma (PMID 26865342)
- triphenyl phosphate results in increased gluconeogenesis, in Liver (PMID 26898711)
- triphenyl phosphate results in increased gluconeogenesis, in Blood (PMID 26898711)
- triphenyl phosphate results in decreased hatching, in Embryo, Nonmammalian (PMID 25661707)
- triphenyl phosphate results in decreased heart looping, in Embryo, Nonmammalian, Heart (PMID 25661707)
- triphenyl phosphate results in decreased larval somatic muscle development, in Eye (PMID 31035246)
- triphenyl phosphate affects linoleic acid metabolic process, in Liver (PMID 26898711)
- triphenyl phosphate results in increased lipid biosynthetic process, in Liver (PMID 26898711)
- Mannitol inhibits the reaction [triphenyl phosphate metabolite results in increased negative regulation of heart looping], in Embryonic Structures, Heart (PMID 30864794)
- Mannitol inhibits the reaction [triphenyl phosphate results in increased negative regulation of heart looping], in Embryonic Structures, Heart (PMID 30864794)
- triphenyl phosphate metabolite results in increased negative regulation of heart looping, in Embryonic Structures, Heart (PMID 30864794)
- triphenyl phosphate results in increased negative regulation of heart looping, in Embryo, Nonmammalian, Heart (PMID 23377616)
- triphenyl phosphate results in increased negative regulation of heart looping, in Embryonic Structures, Heart (PMID 30864794)
- triphenyl phosphate results in increased negative regulation of heart rate, in Embryo, Nonmammalian, Heart (PMID 25661707)
- triphenyl phosphate results in increased negative regulation of metabolic process, in Embryo, Nonmammalian (PMID 31368501)
- [triphenyl phosphate results in increased negative regulation of metabolic process] which results in decreased abundance of Betaine, in Embryo, Nonmammalian (PMID 31368501)
- triphenyl phosphate metabolite results in increased negative regulation of multicellular organism growth, in Body Regions (PMID 30864794)
- triphenyl phosphate results in increased negative regulation of multicellular organism growth, in Embryo, Nonmammalian (PMID 31368501)
- triphenyl phosphate affects neutral lipid metabolic process, in Embryo, Nonmammalian (PMID 31368501)
- [triphenyl phosphate affects neutral lipid metabolic process] which results in decreased abundance of Lipids, in Embryo, Nonmammalian, Head (PMID 31368501)
- [triphenyl phosphate affects neutral lipid metabolic process] which results in decreased abundance of Lipids, in Embryo, Nonmammalian, Torso (PMID 31368501)
- 24-hydroxycholesterol inhibits the reaction [triphenyl phosphate results in increased pericardium morphogenesis], in Embryo, Nonmammalian, Pericardium (PMID 29529285)
- 4-(2-(5,6,7,8-tetrahydro-5,5,8,8-tetramethyl-2-naphthalenyl)-1-propenyl)benzoic acid inhibits the reaction [triphenyl phosphate results in increased pericardium morphogenesis], in Embryo, Nonmammalian, Pericardium (PMID 29529285)
- 4-hydroxyretinoic acid inhibits the reaction [triphenyl phosphate results in increased pericardium morphogenesis], in Embryo, Nonmammalian, Pericardium (PMID 29529285)
- Acitretin inhibits the reaction [triphenyl phosphate results in increased pericardium morphogenesis], in Embryo, Nonmammalian, Pericardium (PMID 29529285)
- Adapalene inhibits the reaction [triphenyl phosphate results in increased pericardium morphogenesis], in Embryo, Nonmammalian, Pericardium (PMID 29529285)
- Alitretinoin inhibits the reaction [triphenyl phosphate results in increased pericardium morphogenesis], in Embryo, Nonmammalian, Pericardium (PMID 29529285)
- bisphenol A diglycidyl ether inhibits the reaction [triphenyl phosphate results in increased pericardium morphogenesis], in Embryo, Nonmammalian, Pericardium (PMID 29529285)
- ciglitazone inhibits the reaction [triphenyl phosphate results in increased pericardium morphogenesis], in Embryo, Nonmammalian, Pericardium (PMID 29529285)
- Clofibric Acid inhibits the reaction [triphenyl phosphate results in increased pericardium morphogenesis], in Embryo, Nonmammalian, Pericardium (PMID 29529285)
- diazepinylbenzoic acid promotes the reaction [triphenyl phosphate results in increased pericardium morphogenesis], in Embryo, Nonmammalian, Pericardium (PMID 29529285)
- Fenretinide inhibits the reaction [triphenyl phosphate results in increased pericardium morphogenesis], in Embryo, Nonmammalian, Pericardium (PMID 29529285)
- geranylgeraniol inhibits the reaction [triphenyl phosphate results in increased pericardium morphogenesis], in Embryo, Nonmammalian, Pericardium (PMID 29529285)
- Isotretinoin inhibits the reaction [triphenyl phosphate results in increased pericardium morphogenesis], in Embryo, Nonmammalian, Pericardium (PMID 29529285)
- LY 171883 inhibits the reaction [triphenyl phosphate results in increased pericardium morphogenesis], in Embryo, Nonmammalian, Pericardium (PMID 29529285)
- pirinixic acid inhibits the reaction [triphenyl phosphate results in increased pericardium morphogenesis], in Embryo, Nonmammalian, Pericardium (PMID 29529285)
- Pregnenolone inhibits the reaction [triphenyl phosphate results in increased pericardium morphogenesis], in Embryo, Nonmammalian, Pericardium (PMID 29529285)
- triphenyl phosphate results in increased pericardium morphogenesis, in Embryo, Nonmammalian, Pericardium (PMID 29529285)
- triphenyl phosphate results in decreased post-embryonic camera-type eye development, in Eye (PMID 31035246)
- triphenyl phosphate affects regulation of heart rate by cardiac conduction, in Embryo, Nonmammalian, Heart (PMID 25661707)
- triphenyl phosphate results in decreased regulation of skeletal muscle fiber development, in Eye (PMID 31035246)
- triphenyl phosphate results in increased triglyceride biosynthetic process, in Plasma (PMID 26898711)
